Impaired, Spermatogenesis leads to Decreased sperm quantity or quality in the adult, Decreased fertility
Key event relationship 3621, AOP-Wiki
Upstream event: Impaired, Spermatogenesis
Downstream event: Decreased sperm quantity or quality in the adult, Decreased fertility

Part of:
- Emerging OPFRS reproductive outcome pathway (AOP 595)